1-Methylpyrrolinium (cpd03688) in ModelSEED biochemistry

formula C5H10N, charge 1, mass 84.0; SMILES C[N+]1=CCCC1; InChIKey FDWZAOGDOVQOLD-UHFFFAOYSA-N

Synonyms: 1-Methyl-delta(1)-pyrrolinium; 1-methyl-delta1-pyrrolinium ion; N-methyl-delta1-pyrrolinium cation

KEGG C06178; MetaCyc CPD-7994; BiGG 1mpyr

Formed in:
- O2 + N-Methylputrescine => NH3 + H2O2 + 1-Methylpyrrolinium (rxn02828, EC 1.4.3.21)
- 4-Methylaminobutanal => H2O + 1-Methylpyrrolinium (rxn03640)
- Cocaine => Benzoate + 1-Methylpyrrolinium (rxn04558)
- Hygrine => 1-Methylpyrrolinium (rxn04563)
- Hygrine => CO2 + 1-Methylpyrrolinium (rxn11675)
- Cuskhygrine => 1-Methylpyrrolinium (rxn12077)
- (-)-Hygrine => 1-Methylpyrrolinium (rxn15734)
- Nicotine => Niacin + 1-Methylpyrrolinium (rxn28399)
Consumed in:
- H+ + Niacin + 1-Methylpyrrolinium => CO2 + Nicotine (rxn02053)
- 1-Methylpyrrolinium <=> Tropinone (rxn12078)
- 1-Methylpyrrolinium => Methyl ecgonine (rxn15735)
- 1-Methylpyrrolinium + 1,2-dihydropyrimidine <=> 3,6-dihydroxynicotine (rxn23350)
- Acetyl-CoA + 1-Methylpyrrolinium => 1-methylpyrrolidine-2-acetyl-CoA (rxn25435)
- H+ + 1-Methylpyrrolinium + acetonedicarboxylate => CO2 + 4-(1-methyl-2-pyrrolidinyl)-3-oxobutanoate (rxn25443)
- H2O + H+ + 2 Malonyl-CoA + 1-Methylpyrrolinium => 2 CoA + 2 CO2 + 4-(1-methyl-2-pyrrolidinyl)-3-oxobutanoate (rxn57387)
- H+ + 1-Methylpyrrolinium + 4-(1-methyl-2-pyrrolidinyl)-3-oxobutanoate => CO2 + cuscohygrine (rxn59141)